Relations of Homo sapiens NAA10 in Comparative Toxicogenomics Database, through Pathway Commons
Gene-to-gene relations here were derived automatically, often by joining two papers through a shared chemical. They need not mean that one gene acts on the other.

NAA10 has its state changed by AQP7 [PMID 11972053, 32406909]; AQP9 [PMID 11972053, 19341753, 32406909]; AS3MT [PMID 28537708, 32406909]; CTSL [PMID 23968587, 32406909]; GSTO1 [PMID 16930657, 32406909]; PNP [PMID 12928150, 19248796, 32406909]; SLCO1B1 [PMID 16479312, 32406909].
NAA10 is affected by 2,2',4,4'-Tetrabromodiphenyl ether [PMID 31675489]; 2,4-dibromophenyl 2,4,6-tribromophenyl ether [PMID 31675489]; 2-palmitoylglycerol [PMID 37199045]; 4,4'-sulfonyldiphenol [PMID 31601247]; FR900359 [PMID 37730182]; Selenium [PMID 19244175]; Tanshinone I [PMID 15849732]; Vitamin E [PMID 19244175]; acrolein [PMID 32699268]; all-trans-retinoic acid [PMID 16638120, 33167477]; alpha-pinene [PMID 32699268]; arsenite(3-) [PMID 32406909]; benzo[a]pyrene [PMID 27901495]; bisphenol A [PMID 21786754, 29275510, 30816183, 30903817, 32156529, 32528016 and 2 more]; caffeine [PMID 35688186]; cannabidiol [PMID 30096889]; clozapine [PMID 34122009]; cobalt dichloride [PMID 16705796, 24386269]; coumarin [PMID 35688186]; decabromodiphenyl ether [PMID 31675489]; diethylstilbestrol [PMID 36621641]; hydralazine [PMID 17183730]; ivermectin [PMID 32959892]; nickel dichloride [PMID 16705796]; ozone [PMID 32699268, 35430440].
NAA10 is affected by polycyclic arene [PMID 22579512]; sunitinib [PMID 31533062]; temozolomide [PMID 31758290]; valproic acid [PMID 17183730, 23179753, 25979313, 28001369]; volatile organic compound [PMID 32699268].
NAA10 is in a complex with G3BP1.